Complex: Rgs11-Gbeta5S-Rgs9-Grm6 complex
Organism: Mus musculus
Source: CORUM 5.0

Subunits:
Gnb5
Grm6
Rgs11
Rgs9